Organism: Homo sapiens

Steps in order:

1. GPER:Heterotrimeric G-protein Gs binds ESTG
Equation: GPER1:Heterotrimeric G-protein Gs (inactive) [plasma membrane] + ESTG [extracellular region] => GPER1:Heterotrimeric G-protein Gs:ESTG [plasma membrane]
GPER1 (G-protein coupled estrogen receptor 1) is an estradiol-binding member of the G-protein coupled receptor family that stimulates rapid non-genomic signaling upon ligand binding (reviewed in Gaudet et al, 2015). Direct binding of E2 to GPER1 remains somewhat controversial, however, with some studies showing high affinity binding of E2 to plasma membranes in a GPER1-transfection dependent manner, and other studies refuting this assertion (Thomas et al, 2005; Revankar et al, 2005; Thomas et al, 2010; Otto et al, 2008; Pedram et al, 2006). In addition to plasma membrane signaling, intracellular E2- and GPER-mediated signaling has also been observed in the endoplasmic reticulum (Revankar et al, 2005).
Inactive GPER1 is associated with G alpha s (Filardo et al, 2007). Estrogen stimulation promotes the dissociation of the G protein subunits and initiates downstream signaling through cAMP, MAPK and PI3K pathways, among others (Filardo et al, 2000; Filardo et al, 2002; Tran et al, 2016; reviewed in Gaudet et al, 2015; Filardo, 2018).
Where:
  GPER1:Heterotrimeric G-protein Gs (inactive) = complex of GPER1, Heterotrimeric G-protein Gs (inactive)
  Heterotrimeric G-protein Gs (inactive) = complex of G alpha (s):GDP, G-protein beta-gamma complex
  G alpha (s):GDP = complex of GNAS, GDP
  GNAS = any of GNAS2, GNAS1
  G-protein beta-gamma complex = complex of G-protein gamma subunit, GNB
  G-protein gamma subunit = any of GNG2, GNG3, GNG4, GNG5, GNG7, GNG8, GNGT2, GNG10, GNG11, GNG12, GNG13, GNGT1
  GNB = any of GNB1, GNB2, GNB3, GNB4, GNB5
  ESTG = estrogen
  GPER1:Heterotrimeric G-protein Gs:ESTG = complex of GPER1:Heterotrimeric G-protein Gs (inactive), ESTG
References, PMID: 26987903, 15539556, 15705806, 11043579, 26190834, 18566127, 11773440, 16645038, 17379646, 28595943, 19931550
Leads to: step 2

2. ESTG stimulates GTP exchange on GPER:heterotrimeric G-protein s
Equation: GPER1:Heterotrimeric G-protein Gs:ESTG [plasma membrane] + GTP [cytosol] => GDP [cytosol] + GPER1:Heterotrimeric G-protein Gs (active):ESTG [plasma membrane]
Enzyme or catalyst: GPER1:Heterotrimeric G-protein Gs:ESTG [plasma membrane], guanyl-nucleotide exchange factor activity
Binding of E2 to GPER induces the exchange of GDP for GTP on the G alpha (s) heterotrimer G protein, activating it (Filardo et al, 2007; Thomas et al, 2005; Revankar et al, 2005).
Where:
  GPER1:Heterotrimeric G-protein Gs (active):ESTG = complex of Heterotrimeric G-protein Gs (active), GPER1, ESTG
  Heterotrimeric G-protein Gs (active) = complex of Gs:GTP, G-protein beta-gamma complex
  Gs:GTP = complex of GTP, GNAS
References, PMID: 15539556, 15705806, 17379646
Leads to: step 3

3. ESTG-stimulated dissociation of GPER:heterotrimeric G-protein (s) complex
Equation: GPER1:Heterotrimeric G-protein Gs (active):ESTG => Gs:GTP + GPER1:ESTG + G-protein beta-gamma complex
Compartment: plasma membrane
Stimulation of GPER through E2 binding activates nucleotide exchange on heterotrimeric G-protein and subsequent release of G alpha (s) and G beta-gamma subunits. G alpha (s) stimulates adenylate cyclase and activates PKA through elevated cAMP levels, while the G beta-gamma complex transactivates EGFR signaling by releasing HB-EGF in a matrix-metalloprotease dependent fashion (Filardo et al, 2007; Filardo et al, 2002; Kanda and Watanabe, 2003; Thomas et al, 2005, Filardo et al, 2000; Ding et al, 2009; reviewed in Gaudet et al, 2015; Alexander et al, 2017; Filardo, 2018). In breast cancer cell lines and human keratinocytes, E2-stimulation of GPER results in elevated cAMP levels downstream of G alpha (s) in a PKA dependent-fashion (Filardo et al, 2002; Kanda and Watanabe, 2003; Kanda and Watanabe, 2004). In contrast, in HEK, MDCK and CHO cell lines, no E2-dependent increase in cAMP was observed, and GPER was found to constitutively repress cAMP production in an AKAP5-dependent manner. The reasons for these differences are unclear (Broselid et al, 2014; Gonzalez de Valdivia et al, 2017).
Where:
  GPER1:ESTG = complex of GPER1, ESTG
References, PMID: 15539556, 11043579, 15245432, 27392633, 26190834, 11773440, 17379646, 28595943, 24962572, 28450397, 14675202, 19741198
Leads to: step 9
Leads on, in another pathway, to: SPHK1 phosphorylates sphingosine in response to E2 stimulation

4. G alpha (s) activates adenylate cyclase
Equation: Gs:GTP + Adenylate cyclase (Mg2+ cofactor) => Gs-activated adenylate cyclase
Compartment: plasma membrane
Enzyme or catalyst: Gs:GTP, adenylate cyclase activator activity (active unit: GNAS)
G(s)-alpha:GTP binds to inactive adenylate cyclase, causing a conformational transition in adenylate cyclase exposing the catalytic site and activating it.
Where:
  Adenylate cyclase (Mg2+ cofactor) = complex of 2 Mg2+, Adenylate cyclase
  Adenylate cyclase = any of ADCY2, ADCY3, ADCY4, ADCY6, ADCY7, ADCY9, ADCY1, ADCY5, ADCY8
  Gs-activated adenylate cyclase = complex of Gs:GTP, Adenylate cyclase (Mg2+ cofactor)
References, PMID: 9417641, 12058044
Follows, from another pathway: Dissociation of the Prostacyclin receptor:Gs complex; Heterotrimeric G(s) complex dissociates; ADORA2B:Ade-Rib:GsGTP dissociates; Glucagon:GCGR mediates GTP-GDP exchange; ADM:CALCRL:RAMP2:G-alpha(s):GTP:G-beta:G-gamma dissociates; The Ligand:GPCR:Gs complex dissociates
Leads to: step 5
Leads on, in another pathway, to: ATP => 3',5'-cyclic AMP + diphosphate

5. Adenylate cyclase converts ATP to 3',5'-cyclic AMP (cAMP) and pyrophosphate
Equation: ATP => cAMP + PPi
Compartment: cytosol
Enzyme or catalyst: Gs-activated adenylate cyclase [plasma membrane], adenylate cyclase activity (EC 4.6.1.1)
Inhibitors (-): G-protein alpha (z):GTP:Adenylate cyclase [plasma membrane] | G-protein alpha (i):GTP:Adenylate cyclase [plasma membrane]
The activation of adenylyl (adenylate) cyclase (AC) results in the production of adenosine-3',5'-monophosphate i.e. cyclic AMP. Humans have 9 genes encoding membrane-associated AC and one encoding a soluble AC. Two of the classes of heterotrimeric G-proteins are named according to their effect on AC; G(s) stimulates all membrane-bound ACs (the s in G(s) denotes AC stimulatory); the G(i) class inhibits some AC isoforms, particularly 5 and 6. Beta-gamma subunits of heterotrimeric G-proteins can also regulate AC. Ca2+/Calmodulin activates some AC isoforms (1, 8 and 3) but is inhibitory to others (5 and 6).
Where:
  cAMP = 3',5'-cyclic AMP(1-)
  G-protein alpha (z):GTP:Adenylate cyclase = complex of Adenylate cyclase (Mg2+ cofactor), G-protein alpha (z):GTP
  G-protein alpha (z):GTP = complex of GTP, GNAZ
  G-protein alpha (i):GTP:Adenylate cyclase = complex of Adenylate cyclase (Mg2+ cofactor), G alpha (i): GTP
  G alpha (i): GTP = complex of GTP, G alpha (i)
  G alpha (i) = any of GNAI3, GNAI1, GNAI2, GNAT3
References, PMID: 13549488, 14993377
Follows, from another pathway: G alpha (z) inhibits adenylate cyclase
Leads to: step 6
Leads on, in another pathway, to: PDE3B hydrolyses cAMP to AMP; PDE3A hydrolyses cAMP to AMP; cAMP degradation by Phosphodiesterases; PDE4A hydrolyses cAMP to AMP

6. cAMP binds PKA tetramer
Equation: 4 cAMP + PKA tetramer => PKA tetramer:4xcAMP
Compartment: cytosol
Protein kinase A (PKA) regulatory subunit isoforms differ in their tissue specificity and functional characteristics. The isoform activated in response to glucagon signaling is not known.
PKA kinase is a tetramer of two regulatory and two catalytic subunits. The regulatory subunits block the activity of the catalytic subunits.
cAMP binds the regulatory subunits, which leads to dissociation of the tetramer into two active dimers made up of a regulatory and a catalytic subunit.
Where:
  PKA tetramer = complex of 2 PKA regulatory subunit, 2 PRKACA,PRKACB,PRKACG
  PKA regulatory subunit = any of PRKAR1A, PRKAR1B, PRKAR2A, PRKAR2B
  PRKACA,PRKACB,PRKACG = any of PRKACA, PRKACB, PRKACG
  PKA tetramer:4xcAMP = complex of 4 cAMP, PKA tetramer
References, PMID: 16407073
Follows, from another pathway: ATP => 3',5'-cyclic AMP + diphosphate; Adenylate cyclase produces cAMP
Leads to: step 7

7. cAMP induces dissociation of inactive PKA tetramers
Equation: PKA tetramer:4xcAMP => 2 PRKACA,PRKACB,PRKACG + cAMP:PKA regulatory subunit
Compartment: cytosol
Enzyme or catalyst: PKA tetramer:4xcAMP, cAMP binding (active unit: PKA regulatory subunit)
The protein kinase A (PKA) regulatory subunit isoforms differ in their tissue specificity and functional characteristics. The specific isoform activated in response to glucagon signaling is not known. The PKA kinase is a tetramer of two regulatory and two catalytic subunits. The regulatory subunits block the catalytic subunits. Binding of cAMP to the regulatory subunit triggers dissociation of the tetramer into two active dimers made up of a regulatory and a catalytic subunit.
Where:
  cAMP:PKA regulatory subunit = complex of 2 PKA regulatory subunit, 4 cAMP
References, PMID: 16407073
Leads to: step 8
Leads on, in another pathway, to: hormone-sensitive lipase (HSL) + 2 ATP -> phosphorylated HSL + 2 ADP; Phosphorylation of Aquaporin-2 by Protein Kinase A (PKA); PKA phosphorylates NOS3 (eNOS) on serine-633; Phosphorylation of pChREBP (Thr 653) at Ser(196) by PKA; PKA tetramer:cAMP phosphorylates PF2K-Pase

8. PKA catalytic subunit translocates to the nucleus
Equation: PRKACA,PRKACB,PRKACG [cytosol] => PKA catalytic subunits [nucleoplasm]
When cAMP level rises, the PKA catalytic subunit (C subunit) released from the holoenzyme enters the nucleus by passive diffusion whereas termination of signaling to the nucleus involves an active mechanism. In the nucleus, the C subunit binds to the heat-stable protein kinase inhibitor (PKI), and this binding not only inactivates the C subunit but also by conformational change unveils a nuclear export signal in PKI which leads to export of the C-PKI complex from the nucleus.
Where:
  PKA catalytic subunits = any of PRKACA, PRKACB, PRKACG
Leads on, in another pathway, to: Phosphorylation of ChREBP at Thr(653) by PKA; PKA phosphorylates CREB1

9. SHC1 is phosphorylated downstream of estrogen stimulation of GPER1
Equation: SHC1 + ATP => ADP + pY-SHC1
Compartment: cytosol
Enzyme or catalyst: unknown kinase, protein tyrosine kinase activity (EC 2.7.10.2)
Positive regulators: MyrG-p-Y419-SRC [plasma membrane] | G-protein beta-gamma complex [plasma membrane]
E2 treatment stimulates phosphorylation of MAPK3 and MAPK1 (also known as ERK1 and ERK2) downstream of GPER1 in a SRC- and G-protein beta gamma complex-dependent manner (Filardo et al, 2000; Quin et al, 2009). ERK phosphorylation through this pathway is mediated by SRC-dependent phosphorylation of the SHC adaptor protein, consistent with G beta gamma signaling in other pathways (Filardo et al, 2000; Quinn et al, 2009; Touhara et al, 1995; van Biesen et al, 1995; Luttrell et al, 1996; reviewed in Filardo and Thomas, 2012). Estrogen-dependent signaling through the G beta gamma -SRC -SHC module establishes crosstalk with integrin alpha5beta2 pathway and ultimately cross-talks with EGFR signaling, activating MAPK phosphorylation (reviewed in Filardo and Thomas, 2012; Prossnitz and Barton, 2014; Gaudet et al, 2015; Filardo et al, 2018). The mechanisms by which SRC and G beta gamma impinge on SHC phosphorylation are not fully elucidated, and direct phosphorylation of SHC by SRC has not been demonstrated in this pathway.
Where:
  SHC1 = any of SHC1-1, SHC1-3, SHC1-2
  pY-SHC1 = any of p-Y317-SHC1-2, p-Y349,Y350,Y427-SHC1-1, p-Y194,Y195,Y272-SHC1-3
  p-Y317-SHC1-2: with O4'-phospho-L-tyrosine at 317
  p-Y349,Y350,Y427-SHC1-1: with O4'-phospho-L-tyrosine at 349, O4'-phospho-L-tyrosine at 350, O4'-phospho-L-tyrosine at 427
  p-Y194,Y195,Y272-SHC1-3: with O4'-phospho-L-tyrosine at 194, O4'-phospho-L-tyrosine at 195, O4'-phospho-L-tyrosine at 272
  MyrG-p-Y419-SRC: with N-myristoylglycine at 2, O4'-phospho-L-tyrosine at 419
References, PMID: 7651538, 7568118, 11043579, 8702633, 26190834, 24530924, 28595943, 19342448, 22495674
Leads to: step 10

10. p-SHC1 binds integrin alpha5beta1:fibronectin
Equation: Integrin alpha5beta1:Fibronectin matrix [plasma membrane] + pY-SHC1 [cytosol] => integrin alpha5beta1:Fibronectin matrix:pY-SHC1 [plasma membrane]
Estradiol treatment of human breast cancer cells stimulates GPER1-dependent formation of integrin alpha5 beta1:fibronectin (FN):phosphorylated SHC1 complexes in a SRC- and G-protein beta gamma-dependent fashion (Quinn et al, 2009). Formation of integrin:fibronectin fibrils has been shown to enhance anchorage independent growth (Salnier et al, 1996; Qiao et al, 2000; Quinn et al, 2009). Formation of a fibronectin:integrin matrix is required for estradiol-stimulated EGFR phosphorylation, and consistent with this, EGFR phosphorylation is inhibited after treatment of cells with either soluble FN peptide fragments or antibody that blocks the integrin alpha5beta1:fibronectin interaction (Quinn et al, 2009; reviewed in Prossnitz and Barton, 2014). Although SHC is known to have roles downstream of activated EGFR, EGFR phosphorylation after estradiol stimulation is abrogated in the inactive SHC Y317F mutant, suggesting that SHC acts upstream of EGFR in this pathway. In contrast, SHC phosphorylation is not required for the interaction with integrin alpha5beta1 (Quinn et al, 2009).
Where:
  Integrin alpha5beta1:Fibronectin matrix = complex of Integrin alpha5beta1, Fibronectin matrix
  Integrin alpha5beta1 = complex of ITGB1, ITGA5(42-894)
  integrin alpha5beta1:Fibronectin matrix:pY-SHC1 = complex of Integrin alpha5beta1:Fibronectin matrix, pY-SHC1
References, PMID: 8598224, 21844907, 10714768, 19342448

Genes (44): ADCY1, ADCY2, ADCY3, ADCY4, ADCY5, ADCY6, ADCY7, ADCY8, ADCY9, GNAI1, GNAI2, GNAI3, GNAS, GNAT3, GNAZ, GNB1, GNB2, GNB3, GNB4, GNB5, GNG10, GNG11, GNG12, GNG13, GNG2, GNG3, GNG4, GNG5, GNG7, GNG8, GNGT1, GNGT2, GPER1, ITGA5, ITGB1, PRKACA, PRKACB, PRKACG, PRKAR1A, PRKAR1B, PRKAR2A, PRKAR2B, SHC1, SRC

Pathway: GPER1 signaling
Reactome R-HSA-9634597

Parent pathway: G alpha (s) signalling events

GPER1 (also known as GPR30) is an orphan G-protein coupled receptor that has been suggested to act as an alternate estrogen receptor (Revankar et al, 2005; Filardo et al, 2007; reviewed in Prossnitz and Barton, 2011; Gaudet et al, 2015). In support of this, a number of studies have shown that GPER1 stimulates MAPK and cAMP activation in response to estrogen in ESR1 negative breast cancer cells. Similar to classical ESR1-mediated signaling, this estrogen-responsive GPER1 is suggested to act through G beta gamma and to involve EGFR transactivation (Filardo et al, 2000; Filardo et al, 2002; reviewed in Filardo and Thomas, 2012).
References, PMID: 21844907, 26190834, 11773440, 28595943, 22495674